Organism: Staphylococcus carnosus (strain TM300)

Sub-pathway: L-isoleucine from 2-oxobutanoate
Step 2 of 4: Ketol-acid reductoisomerase (NADP(+)), gene ilvC (Sca_1562), UniProt B9DMJ5, EC 1.1.1.86
  (2R)-2,3-dihydroxy-3-methylbutanoate + NADP(+) = (2S)-2-acetolactate + NADPH + H(+) [RHEA:22068]
  (2R,3R)-2,3-dihydroxy-3-methylpentanoate + NADP(+) = (S)-2-ethyl-2-hydroxy-3-oxobutanoate + NADPH + H(+) [RHEA:13493]
  Cofactors: Mg(2+)
  Evidence for the pathway: by sequence model
Step 3 of 4: Dihydroxy-acid dehydratase, gene ilvD (Sca_1559), UniProt B9DMJ2, EC 4.2.1.9
  (2R)-2,3-dihydroxy-3-methylbutanoate => 3-methyl-2-oxobutanoate + H2O [RHEA:24809]
  (2R,3R)-2,3-dihydroxy-3-methylpentanoate => (S)-3-methyl-2-oxopentanoate + H2O [RHEA:27694]
  Cofactors: [2Fe-2S] cluster, Mg(2+)
  Evidence for the pathway: by sequence model

Pathway: L-isoleucine biosynthesis (amino-acid biosynthesis) in Staphylococcus carnosus (strain TM300).
